Caption: Comparative pharmacological pathways of sodium benzoate, sodium phenylbutyrate, and glycerol phenylbutyrate in nitrogen disposal. NaBz is rapidly absorbed in the stomach and upper small intestine, activated to benzoyl‑CoA, and conjugated with glycine to form hippurate, removing a single nitrogen atom per molecule. NaPBA is also rapidly absorbed, converted to phenylacetate (PAA) via β‑oxidation, and conjugated with glutamine to form phenylacetylglutamine (PAGN), removing two nitrogen atoms. GPB is hydrolysed slowly by pancreatic lipases in the small intestine, releasing PBA for conversion to PAA and PAGN; this pathway removes two nitrogen atoms per molecule, and the gradual hydrolysis provides more sustained systemic exposure and prolonged ammonia excretion compared with the profiles of the sodium-based scavengers
Paper: Impact of glycerol phenylbutyrate on biochemistry and outcomes in paediatric patients with urea cycle disorders: a multicentre case series from Saudi Arabia. Rawan Hejazi, et al. Orphanet J Rare Dis. 2026;21(NA). PMC12934098, F1
Pathway figure: Comparative pharmacological pathways of sodium benzoate, sodium phenylbutyrate, and glycerol phenylbutyrate in nitrogen disposal
